Module: Rhamnose transport system
KEGG module M00220
Type: Structural complex Pathway ko02010 Brite ko02000 Comment Stoichiometry: 1:1:1:2 Substrate: L-Rhamnose [CPD: C00507 ] Reference module
This entry has been withdrawn from the current release.

[Required orthologs, block by block]
(1) complex of rhamnose transport system substrate-binding protein (rhaS, K10559) + rhamnose transport system permease protein (rhaP, K10560) + rhamnose transport system permease protein (rhaQ, K10561) + rhamnose transport system ATP-binding protein (rhaT, K10562)

[Logical definition]
K10559+K10560+K10561+K10562
